Adenosylcobalamin biosynthesis in Limosilactobacillus reuteri subsp. reuteri (strain JCM 1112) (Lactobacillus reuteri)

Class: Cofactor biosynthesis

Member: Cobyric acid synthase, gene cobQ (LAR_1593), UniProt B2G9H7
  Function: Catalyzes amidations at positions B, D, E, and G on adenosylcobyrinic A,C-diamide. NH(2) groups are provided by glutamine, and one molecule of ATP is hydrogenolyzed for each amidation.
  Evidence for the pathway: by sequence model

Sub-pathway: cob(II)yrinate a,c-diamide from sirohydrochlorin (anaerobic route)
Step 10 of 10: Cobyrinate a,c-diamide synthase, gene cbiA (LAR_1610), UniProt B2G9J4, EC 6.3.5.11
  cob(II)yrinate + 2 L-glutamine + 2 ATP + 2 H2O = cob(II)yrinate a,c diamide + 2 L-glutamate + 2 ADP + 2 phosphate + 2 H(+) [RHEA:26289]
  Cofactors: Mg(2+)
  Function: Catalyzes the ATP-dependent amidation of the two carboxylate groups at positions a and c of cobyrinate, using either L-glutamine or ammonia as the nitrogen source.
  Evidence for the pathway: by sequence model
